Clinical update on head and neck cancer: molecular biology and ongoing challenges
Clinical update on head and neck cancer: molecular biology and ongoing challenges. Elham Alsahafi, et al. Cell Death Dis. 2019 Aug;10(8):540. PMC6629629, Fig. 2

EGFR, MET and NOTCH alterations promotes proliferation, migration and cellular survival via signalling through the RAS/RAF/ERK, PI3K and JAK/STAT pathways, all of which are regularly dysregulated in HNSCC. Disruption of the p53 pathway also leads to high levels of genomic instability. Green boxes show possible therapeutic agents either approved (*) or under investigation for clinical use in HNSCC. Information about the percentage of HNSCC cases showing either mutations or overexpression of the pathway as a whole shown in red boxes, where this data are available. Note, though activation of the JAK/Stat pathway is regularly seen in HNSCC, no mutations have yet been found–

Possible Homo sapiens genes, matched automatically to the figure's text: EGFR, HGF, GRB2, PTEN, MTOR, MDM2
